EC 2.4.1.123: inositol 3-alpha-galactosyltransferase

Other names: galactinol synthase; inositol 1-alpha-galactosyltransferase
Class: Transferases (EC 2.-.-.-) > Glycosyltransferases (EC 2.4.-.-) > Hexosyltransferases (EC 2.4.1.-)
Reaction catalysed:
- myo-inositol + UDP-alpha-D-galactose = alpha-D-galactosyl-(1->3)-1D-myo-inositol + UDP + H(+)
Rhea reactions: myo-inositol + UDP-alpha-D-galactose = alpha-D-galactosyl-(1->3)-1D-myo-inositol + UDP + H(+) (RHEA:12464)
Comments:
- An enzyme from plants involved in the formation of raffinose and stachyose (cf. EC 2.4.1.67 and EC 2.4.1.82).
Cofactors recorded on its proteins: a divalent metal cation (12)

Swiss-Prot proteins (12 in 3 organisms):
- Ajuga reptans (Bugle): GOLS1 (Q9XGN4), GOLS2 (Q9XGN3)
- Arabidopsis thaliana (Mouse-ear cress): GOLS1 (O22893), GOLS2 (Q9FXB2), GOLS3 (O80518), GOLS4 (O22693), GOLS5 (Q9FFA1), GOLS6 (Q8H1S1), GOLS7 (Q4PSY4), GOLS10 (F4KED2)
- Solanum lycopersicum (Tomato) (Lycopersicon esculentum): GOLS1 (Q947G8), GOLS2 (C7G304)
